MNXR179344: GLYCEROL-KIN-RXN

Reaction: H(+) + ADP + sn-glycerol 1-phosphate = ATP + glycerol
Mass and charge balanced.

The same reaction in each source database:
- ModelSEED rxn30683 (GLYCEROL-KIN-RXN; reac_383): ATP + Glycerol = ADP + H+ + DL-Glyceryl 1-phosphate
